MNXR119496: reaction in the MetaNetX namespace

Reaction: ochrindole D (MNXM1100658) + dimethylallyl diphosphate (MNXM132) = terrequinone A (MNXM1100778) + diphosphate (MNXM11)
Mass and charge balanced.
EC numbers: 2.5.1

The same reaction in each source database:
- MetaCyc RXN-15621: ochrindole D + prenyl diphosphate => terrequinone A + diphosphate
- ModelSEED rxn42947: DMAPP + ochrindole D = PPi + H+ + 2-hydroxy-6-(1H-indol-3-yl)-5-(3-methylbut-2-en-1-yl)-3-[2-(2-methylbut-3-en-2-yl)-1H-indol-3-yl]-1,4-benzoquinone
